Relations of Homo sapiens PTPN22 in PhosphoSitePlus, through Pathway Commons

PTPN22 has its phosphorylation controlled by PRKCA [PMID 32184287]; PRKCD [PMID 18056643].